PAX6: pathway-derived functional interactions
Reactome functional interaction network. Organism: Homo sapiens.

- PAX6 acts on [expression control] ITGA5, ITGB1, MAP4K2, MITF, PDHX.
- PAX6 acts on and is inhibited (-) by [activation, inhibition] FOXO1.
- PAX6 is acted on by [expression control, shared input] SUZ12.
- PAX6 is acted on by [expression control] CTBP2, EGR1, TCF12.
- PAX6 is functionally linked, without direction, to [same complex, shared input] ASH2L, CREBBP, DPY30, EP300, H3-3A, H3C1, H3C15, H4C1, KDM6A, KMT2C, KMT2D, NCOA3, NCOA6, PAGR1, PAXIP1, POLR2A, POLR2B, POLR2C, POLR2D, POLR2E, POLR2F, POLR2G, POLR2H, POLR2I, POLR2J, POLR2K, POLR2L, RARA, RARB, RBBP5, RXRA, WDR5, YY1.
- PAX6 is functionally linked, without direction, to [same reaction] CDX2, FOXA2, GATA4, ISL1, MAFA, NKX2-2, PDX1, RFX6, TCF7L2.
- PAX6 is functionally linked, without direction, to [shared input] EED, EZH2, NCOR1, PCGF2, RBBP4, RBBP7.